# Gibberellin A9
KEGG compound C11863

[Properties]
  Formula: C19H24O4
  Exact mass: 316.1675
  Mol weight: 316.39

[Reactions]
  Gibberellin A24 <=> Gibberellin A9 + CO2 (R06326, EC 1.14.11.12)
  Gibberellin A9 <=> Gibberellin A20 (R06332)
  Gibberellin A9 + 2-Oxoglutarate + Oxygen <=> Gibberellin A4 + Succinate + CO2 (R06336, EC 1.14.11.15)
  Gibberellin A9 + 2-Oxoglutarate + Oxygen <=> Gibberellin A51 + Succinate + CO2 (R06337, EC 1.14.11.13)
  Gibberellin A9 <=> 2,3-Dehydro-gibberellin A9 (R06349, EC 1.14.11.-)
  S-Adenosyl-L-methionine + Gibberellin A9 <=> S-Adenosyl-L-homocysteine + Methyl gibberellin A9 (R10449, EC 2.1.1.275)

[Pathways]
  Diterpenoid biosynthesis (map00904)
  Metabolic pathways (map01100)
  Biosynthesis of secondary metabolites (map01110)

[Modules]
  Gibberellin A4/A1 biosynthesis, plants, GA12/GA53 => GA4/GA1 (M00928)

[Classification]
  Lipids > PR  Prenol lipids > PR01 Isoprenoids > PR0104 C20 isoprenoids (diterpenes) > PR010417 Gibberellins
  Phytochemical compounds > Terpenoids > Diterpenoids (C20) > Gibberellins

[Cross-references]
  CAS: 427-77-0
  PubChem: 14025
  ChEBI: 29605
  LIPIDMAPS: LMPR0104170020
  KNApSAcK: C00000009
  PDB-CCD: J5X[PDBj]
  J-GLOBAL: J4.735J
